Changes in transcript abundance of genes involved in central metabolic pathways and bioprocesses in response to elevated CO2 in C-169
Transcriptome analysis reveals global regulation in response to CO2 supplementation in oleaginous microalga Coccomyxa subellipsoidea C-169. Huifeng Peng, et al. Biotechnol Biofuels. 2016;9:151. PMC4957332, Fig. 4

Changes in transcript abundance of genes involved in central metabolic pathways and bioprocesses in response to elevated CO2 in C-169. Significantly modulated pathways and bioprocesses are presented as a Calvin cycle and pentose phosphate pathway; b photosynthesis; c glycolysis, gluconeogenesis and TCA cycle; d oxidative phosphorylation; e nitrogen metabolism; f fatty acid degradation. Key enzymes are included in the map and presented as their names (in red up-regulated; in blue downregulated; in black relatively unchanged), gene IDs and fold changes as indicated by color boxes

Automatic matches of the figure's words to Homo sapiens gene names (unchecked): G6PD, GAPDH, CS, ASL, OTC
